Tolperisone
Homo sapiens, Comparative Toxicogenomics Database, MeSH D014049

Interactions in context:
- Tolperisone inhibits the reaction [SLC22A2 protein results in increased uptake of 4-(4-dimethylaminostyryl)-1-methylpyridinium] (PMID 21599003)
